Pathway figure: Proposed mechanism of testicular apoptotic response to x-ray exposure
Paper: The stage-specific testicular germ cell apoptotic response to low 1 dose radiation and 2,5-hexanedione combined exposure. II. qRT-PCR array analysis reveals dose dependent adaptive alterations in the apoptotic pathway. Natasha R. Catlin, et al. Toxicol Pathol. ;42(8):1229-1237. PMC4177022, F6
Text mining of the figure suggests these Homo sapiens genes: FAS, AVEN, APAF1, CASP8, CASP10, CASP9, BIRC3, CASP7

Caption: Proposed mechanism of testicular apoptotic response to x-ray exposure. The regulation of key apoptotic factors in the testis are shown following exposure to (A) 0.5 Gy x-ray (B) 1 Gy x-ray or (C) 2 Gy x-ray. Following 0.5 Gy exposure (A) the spermatogonial cells attempt adaptation to cell damage by simultaneously downregulating pro-and anti-apoptotic factors, resulting in a delay in apoptosis activation. With 1 Gy (B) and 2 Gy (C) x-ray exposure, the pro-apoptotic signal is stronger, resulting in a more rapid onset of apoptosis.
